Organism: Thermoanaerobacter sp. (strain X514)

Sub-pathway: L-leucine from 3-methyl-2-oxobutanoate
Step 2 of 4: 3-isopropylmalate dehydratase large subunit, gene leuC (Teth514_0015), UniProt B0K0Y2, EC 4.2.1.33
  (2R,3S)-3-isopropylmalate = (2S)-2-isopropylmalate [RHEA:32287]
  Cofactors: [4Fe-4S] cluster
  Evidence for the pathway: by sequence model

Pathway: L-leucine biosynthesis (amino-acid biosynthesis) in Thermoanaerobacter sp. (strain X514).
